Reaction: 1-Phosphatidyl-1D-myo-inositol 3-phosphate + ATP = 1-Phosphatidyl-1D-myo-inositol 3,5-bisphosphate + H(+) + ADP
Mass and charge balanced.
Compounds:
- 1-Phosphatidyl-1D-myo-inositol 3-phosphate (MNXM1105904; keggC:C04549), C11H15O16P2*2, charge -3, SMILES [*]C(=O)OC[C@H](COP(=O)([O-])O[C@@H]1[C@H](O)[C@H](OP(=O)([O-])[O-])[C@@H](O)[C@H](O)[C@H]1O)OC([*])=O
- ATP (MNXM3; chebi:30616), C10H12N5O13P3, charge -4, SMILES NC1=NC=NC2=C1N=CN2[C@@H]1O[C@H](COP(=O)([O-])OP(=O)([O-])OP(=O)([O-])[O-])[C@@H](O)[C@H]1O
- 1-Phosphatidyl-1D-myo-inositol 3,5-bisphosphate (MNXM1106010; keggC:C11556), C11H14O19P3*2, charge -5, SMILES [*]C(=O)OC[C@H](COP(=O)([O-])O[C@@H]1[C@H](O)[C@H](OP(=O)([O-])[O-])[C@@H](O)[C@H](OP(=O)([O-])[O-])[C@H]1O)OC([*])=O
- H(+) (MNXM1; mnx:PROTON), H, charge 1, SMILES [H+]
- ADP (MNXM40333; chebi:456216), C10H12N5O10P2, charge -3, SMILES NC1=NC=NC2=C1N=CN2[C@@H]1O[C@H](COP(=O)([O-])OP(=O)([O-])[O-])[C@@H](O)[C@H]1O

The same reaction in each source database:
- KEGG: ATP + 1-Phosphatidyl-1D-myo-inositol 3-phosphate <=> ADP + 1-Phosphatidyl-1D-myo-inositol 3,5-bisphosphate

Names: ATP:1-phosphatidyl-1D-myo-inositol-3-phosphate 5-phosphotransferase; 1-phosphatidylinositol-3-phosphate 5-kinase
EC numbers: 2.7.1.150 (1-phosphatidylinositol-3-phosphate 5-kinase)
Source identifiers: KEGG R05802
MetaNetX MNXR189802
